MNXR205374: reaction in the MetaNetX namespace

Reaction: 5-oxo-EPE (MNXM164348) [side 1] = 5-oxo-EPE (MNXM164348) [side 2]
Mass and charge balanced. Transport between compartments.
Compounds:
- 5-oxo-EPE (MNXM164348; biggM:CE7111), C20H27O3, charge -1, SMILES CCC=CCC=CCC=CCC=CC=CC(=O)CCCC(=O)[O-]

The same reaction in each source database:
- VMH HMR_2547: 5-oxo-EPE [cytosol] => 5-oxo-EPE [peroxisome]
